TDA3 (SGD:S000001051)
GO-CAM causal activity model. Organism: Saccharomyces cerevisiae S288C.

Annotated activities:
- TDA3 has no recorded molecular function [no data found: GO_REF:0000015]
- TDA3 acts in retrograde transport, endosome to Golgi [physical interaction: PMID 21441304]
Other statements:
- TDA3 (located in cytoplasm) [direct assay: PMID 21441304]
- TDA3 (located in late endosome) [direct assay: PMID 21441304]